A compound

Properties
- Formula: C9H12N5O6P
- Exact mass: 317.0525
- Mol weight: 317.20

Reactions
- this compound + H2O <=> Dihydroneopterin phosphate (R10344, EC 3.1.4.56)
- this compound + H2O <=> 7,8-Dihydroneopterin 2'-phosphate (R10345, EC 3.1.4.56)
- GTP + H2O <=> this compound + Formate + Diphosphate (R10348, EC 3.5.4.39)

Pathways
- Folate biosynthesis (map00790)
- Metabolic pathways (map01100)

The compound described above: 7,8-Dihydroneopterin 2',3'-cyclic phosphate
KEGG compound C20567

Cross-references
- PubChem: 172232304
